# Riboflavin Metabolism (SMP0063462, PW064424)

Organism: Arabidopsis thaliana
Category: Metabolite Pathway / Metabolic

## Description
Riboflavin, also known as vitamin B2, belongs to the class of organic compounds known as flavins. These are compounds containing a flavin (7,8-dimethyl-benzo[g]pteridine-2,4-dione) moiety, with a structure characterized by an isoalloaxzine tricyclic ring. Like the other B vitamins, it supports energy production by aiding in the metabolizing of fats, carbohydrates, and proteins. Riboflavin is an important component of the cofactors flavin adenine dinucleotide (FAD) and flavin mononucleotide (FMN). They act as electron carriers in a number of oxidation-reduction (redox) reactions involved in energy production and in numerous metabolic pathways including fatty acid metabolism, the citrate cycle, and the electron transport chain. Riboflavin metabolism in Arabidopsis thaliana takes place in the chloroplast and it includes two subpathways: purine metabolism and the pentose phosphate pathway. From purine metabolism, GTP is produced which is then catalyzed by GTP cyclohydrolase II to produce 2,5-diamino-6-(5-phospho-D-ribosylamino)pyrimidin-4(3H)-one which undergoes deamination to produce 5-amino-6-(5'-phosphoribosylamino)uracil and ammonia. 5-Amino-6-(5'-phosphoribosylamino)uracil gets reduced to 5-amino-6-(5-phospho-D-ribitylamino)uracil by a reductase, then 5-amino-6-(5-phospho-D-ribitylamino)uracil phosphatase removes the phosphate group from 5-amino-6-(5-phospho-D-ribitylamino)uracil to produce 5-amino-6-(1-D-ribitylamino)uracil. 5-Amino-6-(1-D-ribitylamino)uracil with L-3,4-dihydroxybutan-2-one-4-phosphate synthase then act as substrate in the reaction catalyzed by 5-amino-6-(D-ribitylamino)uracil butanedionetransferase to produce 6,7-dimethyl-8-(D-ribityl)lumazine, this which is synthesized to riboflavin and 5-amino-6-(1-D-ribitylamino)uracil. Riboflavin is then catalyzed by a riboflavin kinase to produce FMN. FMN can also get dephosphorylated back to riboflavin. In A. thaliana, FMN could also be produced by FAD nucleotidohydrolase.

## Reactions
1. D-Ribulose 5-phosphate => L-3,4-Dihydroxybutan-2-one 4-phosphate + Formic acid; catalysed by Monofunctional riboflavin biosynthesis protein RIBA 2, chloroplastic (RIBA2); EC 4.1.99.12; in Chloroplast
2. 3 Water + Guanosine triphosphate => Formic acid + Pyrophosphate + 2,5-Diamino-6-(5-phospho-D-ribosylamino)pyrimidin-4(3H)-one; catalysed by Monofunctional riboflavin biosynthesis protein RIBA 2, chloroplastic (RIBA2); EC 4.1.99.12; in Chloroplast
3. Water + 2,5-Diamino-6-(5-phospho-D-ribosylamino)pyrimidin-4(3H)-one => 5-Amino-6-(5'-phosphoribosylamino)uracil + Ammonia; catalysed by Riboflavin biosynthesis protein PYRD, chloroplastic (PyrD); EC 3.5.4.26; in Chloroplast
4. 5-Amino-6-(5'-phosphoribosylamino)uracil + Hydrogen Ion + NADPH => 5-Amino-6-(5'-phospho-D-ribitylamino)uracil + NADP; catalysed by Riboflavin biosynthesis protein PYRR, chloroplastic (PHS1); EC 1.1.1.193; in Chloroplast
5. Water + 5-Amino-6-(5'-phospho-D-ribitylamino)uracil => Phosphate + 5-Amino-6-(D-ribitylamino)uracil; catalysed by Flavin mononucleotide hydrolase 1, chloroplatic (FHY1); EC 3.1.3.104; in Chloroplast
6. L-3,4-Dihydroxybutan-2-one 4-phosphate + 5-Amino-6-(D-ribitylamino)uracil => Phosphate + 2 Water + 6,7-Dimethyl-8-(1-D-ribityl)lumazine; catalysed by 6,7-dimethyl-8-ribityllumazine synthase, chloroplastic (COS1); EC 2.5.1.78; in Chloroplast
7. 2 6,7-Dimethyl-8-(1-D-ribityl)lumazine => Riboflavin + 5-Amino-6-(D-ribitylamino)uracil; catalysed by riboflavin synthase (AT2G20690); in Chloroplast
8. Adenosine triphosphate + Riboflavin => Adenosine diphosphate + Flavin Mononucleotide; catalysed by Bifunctional riboflavin kinase/FMN phosphatase (FMN/FHY); EC 3.1.3.102,2.7.1.26; in Chloroplast
9. Water + Flavin Mononucleotide => Phosphate + Riboflavin; catalysed by Flavin mononucleotide hydrolase 1, chloroplatic (FHY1); EC 3.1.3.102,3.1.3.104; in Chloroplast
10. Water + FAD => Adenosine monophosphate + Flavin Mononucleotide; catalysed by Nudix hydrolase 23, chloroplastic (NUDX23); EC 3.6.1.18; in Chloroplast

## Linked pathways
Pentose phosphate pathway via D-Ribulose 5-phosphate; Purine metabolism via Guanosine triphosphate

## Proteins
6,7-dimethyl-8-ribityllumazine synthase, chloroplastic (COS1, O80575); riboflavin synthase (AT2G20690, Q9SKU8); Riboflavin biosynthesis protein PYRD, chloroplastic (PyrD, Q8GWP5); Flavin mononucleotide hydrolase 1, chloroplatic (FHY1, Q84VZ1); Monofunctional riboflavin biosynthesis protein RIBA 2, chloroplastic (RIBA2, Q6NLQ7); Riboflavin biosynthesis protein PYRR, chloroplastic (PHS1, Q9STY4); Bifunctional riboflavin kinase/FMN phosphatase (FMN/FHY, Q84MD8); Nudix hydrolase 23, chloroplastic (NUDX23, P93740)

## Metabolites
2,5-Diamino-6-(5-phospho-D-ribosylamino)pyrimidin-4(3H)-one; 5-Amino-6-(5'-phospho-D-ribitylamino)uracil; 5-Amino-6-(5'-phosphoribosylamino)uracil; 5-Amino-6-(D-ribitylamino)uracil; 6,7-Dimethyl-8-(1-D-ribityl)lumazine; Adenosine diphosphate; Adenosine monophosphate; Adenosine triphosphate; Ammonia; D-Ribulose 5-phosphate; FAD; Flavin Mononucleotide; Formic acid; Guanosine triphosphate; Hydrogen Ion; L-3,4-Dihydroxybutan-2-one 4-phosphate; NADP; NADPH; Phosphate; Pyrophosphate; Riboflavin; Water

## References
PMID 23203051, PMID 22081402, PMID 23150645, PMID 25431972, PMID 27490826, PMID 18815383, PMID 10617197, PMID 27862469